glycine
Type: small molecule
Organism: Homo sapiens
Identifier: CHEBI:15428

Curated causal relations that act on it:
- SHMT1 (Serine hydroxymethyltransferase, cytosolic) up-regulates the quantity of glycine (small molecule) by chemical modification.
  Evidence (PMID 32439610; Homo sapiens): Serine catabolism initiated by serine hydroxymethyltransferase (SHMT) transfers thegamma-carbon amino acid side chain to THF, forming glycine and 5,10-methylene-THF (me-THF) (Fig. 1). The cytosolic (SHMT1) and mitochondrial (SHMT2) isoforms perform the same reactions.
- SHMT2 (Serine hydroxymethyltransferase, mitochondrial) up-regulates the quantity of glycine (small molecule) by chemical modification.
  Evidence (PMID 32439610; Homo sapiens): Serine catabolism initiated by serine hydroxymethyltransferase (SHMT) transfers thegamma-carbon amino acid side chain to THF, forming glycine and 5,10-methylene-THF (me-THF) (Fig. 1). The cytosolic (SHMT1) and mitochondrial (SHMT2) isoforms perform the same reactions.
- L-serine (chemical) up-regulates the quantity of glycine (small molecule) as its precursor.
  Evidence (PMID 32439610; Homo sapiens): Serine catabolism initiated by serine hydroxymethyltransferase (SHMT) transfers thegamma-carbon amino acid side chain to THF, forming glycine and 5,10-methylene-THF (me-THF) (Fig. 1). The cytosolic (SHMT1) and mitochondrial (SHMT2) isoforms perform the same reactions.
- SLC36A1 (Proton-coupled amino acid transporter 1) up-regulates the quantity of glycine (small molecule) by relocalization.
  Evidence (PMID 12748860; Homo sapiens): Both PAT1 and PAT2 mediate 1:1 symport of protons and small neutral amino acids such as glycine, alanine, and proline. The first member of the SLC36 family, present in both intracellular and plasma membranes, was identified independently as a lysosomal amino acid transporter (LYAAT1) responsible for the export of lysosomal proteolysis products into the cytosol and as a proton/amino acid transporter (PAT1) responsible for the absorption of amino acids in the gut.
- SLC36A2 (Proton-coupled amino acid transporter 2) up-regulates the quantity of glycine (small molecule) by relocalization.
  Evidence (PMID 12748860; Homo sapiens): Both PAT1 and PAT2 mediate 1:1 symport of protons and small neutral amino acids such as glycine, alanine, and proline. The first member of the SLC36 family, present in both intracellular and plasma membranes, was identified independently as a lysosomal amino acid transporter (LYAAT1) responsible for the export of lysosomal proteolysis products into the cytosol and as a proton/amino acid transporter (PAT1) responsible for the absorption of amino acids in the gut.
- GARS1 (Glycine--tRNA ligase) down-regulates the quantity of glycine (small molecule) by chemical modification.
  Evidence (PMID 24898252; Homo sapiens): Aminoacyl-tRNA synthetases are an ancient enzyme family that specifically charges tRNA molecules with cognate amino acids for protein synthesis. Glycyl- tRNA synthetase (GlyRS) is one of the most intriguing aminoacyl-tRNA synthetases due to its divergent quaternary structure and abnormal charging properties. . In this study we report crystal structures of wild type and mutant hGlyRS in complex with tRNA and with small substrates and describe the molecular details of enzymatic recognition of the key tRNA identity elements in the acceptor stem and the anticodon loop.
- GART (Trifunctional purine biosynthetic protein adenosine-3) down-regulates the quantity of glycine (small molecule) by chemical modification.
  Evidence (PMID 34283828; Homo sapiens): In humans, GART [phosphoribosylglycinamide formyltransferase (EC 2.1.2.2) / phosphoribosylglycinamide synthetase (EC 6.3.4.13) / phosphoribosylaminoimidazole synthetase (EC 6.3.3.1)] is a trifunctional protein which catalyzes the second, third, and fifth reactions of the ten step de novo purine synthesis (DNPS) pathway. The second step of DNPS is conversion of phosphoribosylamine (5-PRA) to glycineamide ribonucleotide (GAR).
- Glycine cleavage system (complex: DLD, GLDC, GCSH, AMT) down-regulates the quantity of glycine (small molecule) by chemical modification.
  Evidence (PMID 16051266; Homo sapiens): The glycine cleavage system is a mitochondrial multienzyme system composed of four proteins termed P, H, T and L-protein, and catalyzes the reversible oxidation of glycine yielding carbon dioxide, ammonia, 5,10-methylenetetrahydrofolate (5,10-CH2-H4folate), and reduced pyridine nucleotide.